# esterase
KEGG ortholog K24085
Symbol: estD
EC: 3.1.1.1

Functional classification:
  KEGG Orthology (KO) > Not Included in Pathway or Brite > Unclassified: metabolism > Enzymes with EC numbers
  Enzymes > 3. Hydrolases > 3.1  Acting on ester bonds > 3.1.1  Carboxylic-ester hydrolases > 3.1.1.1  carboxylesterase

Cross-references:
  COG: COG1506

References:
  Levisson M et al. Characterization and structural modeling of a new type of thermostable esterase from Thermotoga maritima. FEBS J 274:2832-42 (2007) PMID:17466017
